RHEA:86823: N-(4-ethoxyphenyl)acetamide + reduced [NADPH--hemoprotein reductase] + O2 = 4-acetamidophenol + acetaldehyde + oxidized [NADPH--hemoprotein reductase] + H2O + H(+)

Left side:
- N-(4-ethoxyphenyl)acetamide [phenacetin]: CHEBI:8050; formula C10H13NO2, charge 0; SMILES CCOc1ccc(NC(C)=O)cc1
- reduced [NADPH--hemoprotein reductase]: GENERIC:11964; reactive part FMNH2 (CHEBI:57618)
- O2 [dioxygen]: CHEBI:15379; formula O2, charge 0; SMILES O=O
Right side:
- 4-acetamidophenol [paracetamol]: CHEBI:46195; formula C8H9NO2, charge 0; SMILES CC(=O)Nc1ccc(O)cc1
- acetaldehyde: CHEBI:15343; formula C2H4O, charge 0; SMILES CC=O
- oxidized [NADPH--hemoprotein reductase]: GENERIC:11965; reactive part FMN (CHEBI:58210)
- H2O [water]: CHEBI:15377; formula H2O, charge 0; SMILES O
- H(+) [hydron]: CHEBI:15378; formula H, charge 1; SMILES [H+]
Reaction SMILES (left to right): CCOC1=CC=C(NC(C)=O)C=C1.CC1=C(C)C=C2C(=C1)NC1=C(NC(=O)NC1=O)N2C[C@H](O)[C@H](O)[C@H](O)COP(=O)([O-])[O-].O=O>>CC(=O)NC1=CC=C(O)C=C1.[H]C(C)=O.CC1=C(C)C=C2C(=C1)/N=C1/C(=O)[N-]C(=O)N=C1N2C[C@H](O)[C@H](O)[C@H](O)COP(=O)([O-])[O-].[H]O[H].[H+]
Status: approved, chemically balanced.
Cross-references: MetaCyc RXN66-597

Literature: PMID:18779312, PMID:3190986
